Curated chemical-gene interactions, Comparative Toxicogenomics Database (part 19 of 31)
Organism: Homo sapiens

- [INS protein co-treated with Dexamethasone co-treated with 1-Methyl-3-isobutylxanthine co-treated with the compound co-treated with bisphenol A] results in increased expression of UNC93B1 mRNA (PMID 28628672)
- [INS protein co-treated with Dexamethasone co-treated with 1-Methyl-3-isobutylxanthine co-treated with the compound co-treated with bisphenol A] results in increased expression of USP15 mRNA (PMID 28628672)
- [INS protein co-treated with Dexamethasone co-treated with 1-Methyl-3-isobutylxanthine co-treated with the compound co-treated with bisphenol A] results in increased expression of USP18 mRNA (PMID 28628672)
- [INS protein co-treated with Dexamethasone co-treated with 1-Methyl-3-isobutylxanthine co-treated with the compound co-treated with bisphenol A] results in increased expression of USP30-AS1 mRNA (PMID 28628672)
- [INS protein co-treated with Dexamethasone co-treated with 1-Methyl-3-isobutylxanthine co-treated with the compound co-treated with bisphenol A] results in increased expression of USP39 mRNA (PMID 28628672)
- [INS protein co-treated with Dexamethasone co-treated with 1-Methyl-3-isobutylxanthine co-treated with the compound co-treated with bisphenol A] results in increased expression of USP41P mRNA (PMID 28628672)
- [INS protein co-treated with Dexamethasone co-treated with 1-Methyl-3-isobutylxanthine co-treated with the compound co-treated with bisphenol A] results in increased expression of USP53 mRNA (PMID 28628672)
- [INS protein co-treated with Dexamethasone co-treated with 1-Methyl-3-isobutylxanthine co-treated with the compound co-treated with bisphenol A] results in increased expression of USPL1 mRNA (PMID 28628672)
- [INS protein co-treated with Dexamethasone co-treated with 1-Methyl-3-isobutylxanthine co-treated with the compound co-treated with bisphenol A] results in increased expression of UTP15 mRNA (PMID 28628672)
- [INS protein co-treated with Dexamethasone co-treated with 1-Methyl-3-isobutylxanthine co-treated with the compound co-treated with bisphenol A] results in increased expression of VAMP4 mRNA (PMID 28628672)
- [INS protein co-treated with Dexamethasone co-treated with 1-Methyl-3-isobutylxanthine co-treated with the compound co-treated with bisphenol A] results in increased expression of VCAM1 mRNA (PMID 28628672)
- [INS protein co-treated with Dexamethasone co-treated with 1-Methyl-3-isobutylxanthine co-treated with the compound co-treated with bisphenol A] results in increased expression of VEGFC mRNA (PMID 28628672)
- [INS protein co-treated with Dexamethasone co-treated with 1-Methyl-3-isobutylxanthine co-treated with the compound co-treated with bisphenol A] results in increased expression of VIT mRNA (PMID 28628672)
- [INS protein co-treated with Dexamethasone co-treated with 1-Methyl-3-isobutylxanthine co-treated with the compound co-treated with bisphenol A] results in increased expression of VKORC1 mRNA (PMID 28628672)
- [INS protein co-treated with Dexamethasone co-treated with 1-Methyl-3-isobutylxanthine co-treated with the compound co-treated with bisphenol A] results in increased expression of VPS4B mRNA (PMID 28628672)
- [INS protein co-treated with Dexamethasone co-treated with 1-Methyl-3-isobutylxanthine co-treated with the compound co-treated with bisphenol A] results in increased expression of VSIR mRNA (PMID 28628672)
- [INS protein co-treated with Dexamethasone co-treated with 1-Methyl-3-isobutylxanthine co-treated with the compound co-treated with bisphenol A] results in increased expression of VTN mRNA (PMID 28628672)
- [INS protein co-treated with Dexamethasone co-treated with 1-Methyl-3-isobutylxanthine co-treated with the compound co-treated with bisphenol A] results in increased expression of WASF3 mRNA (PMID 28628672)
- [INS protein co-treated with Dexamethasone co-treated with 1-Methyl-3-isobutylxanthine co-treated with the compound co-treated with bisphenol A] results in increased expression of WBP1 mRNA (PMID 28628672)
- [INS protein co-treated with Dexamethasone co-treated with 1-Methyl-3-isobutylxanthine co-treated with the compound co-treated with bisphenol A] results in increased expression of WDCP mRNA (PMID 28628672)
- [INS protein co-treated with Dexamethasone co-treated with 1-Methyl-3-isobutylxanthine co-treated with the compound co-treated with bisphenol A] results in increased expression of WDFY3-AS2 mRNA (PMID 28628672)
- [INS protein co-treated with Dexamethasone co-treated with 1-Methyl-3-isobutylxanthine co-treated with the compound co-treated with bisphenol A] results in increased expression of WDR19 mRNA (PMID 28628672)
- [INS protein co-treated with Dexamethasone co-treated with 1-Methyl-3-isobutylxanthine co-treated with the compound co-treated with bisphenol A] results in increased expression of WDR83 mRNA (PMID 28628672)
- [INS protein co-treated with Dexamethasone co-treated with 1-Methyl-3-isobutylxanthine co-treated with the compound co-treated with bisphenol A] results in increased expression of WHAMM mRNA (PMID 28628672)
- [INS protein co-treated with Dexamethasone co-treated with 1-Methyl-3-isobutylxanthine co-treated with the compound co-treated with bisphenol A] results in increased expression of WIPF2 mRNA (PMID 28628672)
- [INS protein co-treated with Dexamethasone co-treated with 1-Methyl-3-isobutylxanthine co-treated with the compound co-treated with bisphenol A] results in increased expression of WNT11 mRNA (PMID 28628672)
- [INS protein co-treated with Dexamethasone co-treated with 1-Methyl-3-isobutylxanthine co-treated with the compound co-treated with bisphenol A] results in increased expression of WWOX mRNA (PMID 28628672)
- [INS protein co-treated with Dexamethasone co-treated with 1-Methyl-3-isobutylxanthine co-treated with the compound co-treated with bisphenol A] results in increased expression of XPA mRNA (PMID 28628672)
- [INS protein co-treated with Dexamethasone co-treated with 1-Methyl-3-isobutylxanthine co-treated with the compound co-treated with bisphenol A] results in increased expression of XRCC1 mRNA (PMID 28628672)
- [INS protein co-treated with Dexamethasone co-treated with 1-Methyl-3-isobutylxanthine co-treated with the compound co-treated with bisphenol A] results in increased expression of YIPF1 mRNA (PMID 28628672)
- [INS protein co-treated with Dexamethasone co-treated with 1-Methyl-3-isobutylxanthine co-treated with the compound co-treated with bisphenol A] results in increased expression of YIPF6 mRNA (PMID 28628672)
- [INS protein co-treated with Dexamethasone co-treated with 1-Methyl-3-isobutylxanthine co-treated with the compound co-treated with bisphenol A] results in increased expression of YPEL3 mRNA (PMID 28628672)
- [INS protein co-treated with Dexamethasone co-treated with 1-Methyl-3-isobutylxanthine co-treated with the compound co-treated with bisphenol A] results in increased expression of YTHDF2 mRNA (PMID 28628672)
- [INS protein co-treated with Dexamethasone co-treated with 1-Methyl-3-isobutylxanthine co-treated with the compound co-treated with bisphenol A] results in increased expression of ZAN mRNA (PMID 28628672)
- [INS protein co-treated with Dexamethasone co-treated with 1-Methyl-3-isobutylxanthine co-treated with the compound co-treated with bisphenol A] results in increased expression of ZBTB9 mRNA (PMID 28628672)
- [INS protein co-treated with Dexamethasone co-treated with 1-Methyl-3-isobutylxanthine co-treated with the compound co-treated with bisphenol A] results in increased expression of ZFAND5 mRNA (PMID 28628672)
- [INS protein co-treated with Dexamethasone co-treated with 1-Methyl-3-isobutylxanthine co-treated with the compound co-treated with bisphenol A] results in increased expression of ZFP62 mRNA (PMID 28628672)
- [INS protein co-treated with Dexamethasone co-treated with 1-Methyl-3-isobutylxanthine co-treated with the compound co-treated with bisphenol A] results in increased expression of ZFTRAF1 mRNA (PMID 28628672)
- [INS protein co-treated with Dexamethasone co-treated with 1-Methyl-3-isobutylxanthine co-treated with the compound co-treated with bisphenol A] results in increased expression of ZFYVE1 mRNA (PMID 28628672)
- [INS protein co-treated with Dexamethasone co-treated with 1-Methyl-3-isobutylxanthine co-treated with the compound co-treated with bisphenol A] results in increased expression of ZHX3 mRNA (PMID 28628672)
- [INS protein co-treated with Dexamethasone co-treated with 1-Methyl-3-isobutylxanthine co-treated with the compound co-treated with bisphenol A] results in increased expression of ZMYND12 mRNA (PMID 28628672)
- [INS protein co-treated with Dexamethasone co-treated with 1-Methyl-3-isobutylxanthine co-treated with the compound co-treated with bisphenol A] results in increased expression of ZNF157 mRNA (PMID 28628672)
- [INS protein co-treated with Dexamethasone co-treated with 1-Methyl-3-isobutylxanthine co-treated with the compound co-treated with bisphenol A] results in increased expression of ZNF17 mRNA (PMID 28628672)
- [INS protein co-treated with Dexamethasone co-treated with 1-Methyl-3-isobutylxanthine co-treated with the compound co-treated with bisphenol A] results in increased expression of ZNF248 mRNA (PMID 28628672)
- [INS protein co-treated with Dexamethasone co-treated with 1-Methyl-3-isobutylxanthine co-treated with the compound co-treated with bisphenol A] results in increased expression of ZNF282 mRNA (PMID 28628672)
- [INS protein co-treated with Dexamethasone co-treated with 1-Methyl-3-isobutylxanthine co-treated with the compound co-treated with bisphenol A] results in increased expression of ZNF287 mRNA (PMID 28628672)
- [INS protein co-treated with Dexamethasone co-treated with 1-Methyl-3-isobutylxanthine co-treated with the compound co-treated with bisphenol A] results in increased expression of ZNF2 mRNA (PMID 28628672)
- [INS protein co-treated with Dexamethasone co-treated with 1-Methyl-3-isobutylxanthine co-treated with the compound co-treated with bisphenol A] results in increased expression of ZNF32 mRNA (PMID 28628672)
- [INS protein co-treated with Dexamethasone co-treated with 1-Methyl-3-isobutylxanthine co-treated with the compound co-treated with bisphenol A] results in increased expression of ZNF33A mRNA (PMID 28628672)
- [INS protein co-treated with Dexamethasone co-treated with 1-Methyl-3-isobutylxanthine co-treated with the compound co-treated with bisphenol A] results in increased expression of ZNF395 mRNA (PMID 28628672)
- [INS protein co-treated with Dexamethasone co-treated with 1-Methyl-3-isobutylxanthine co-treated with the compound co-treated with bisphenol A] results in increased expression of ZNF397 mRNA (PMID 28628672)
- [INS protein co-treated with Dexamethasone co-treated with 1-Methyl-3-isobutylxanthine co-treated with the compound co-treated with bisphenol A] results in increased expression of ZNF436 mRNA (PMID 28628672)
- [INS protein co-treated with Dexamethasone co-treated with 1-Methyl-3-isobutylxanthine co-treated with the compound co-treated with bisphenol A] results in increased expression of ZNF572 mRNA (PMID 28628672)
- [INS protein co-treated with Dexamethasone co-treated with 1-Methyl-3-isobutylxanthine co-treated with the compound co-treated with bisphenol A] results in increased expression of ZNF624 mRNA (PMID 28628672)
- [INS protein co-treated with Dexamethasone co-treated with 1-Methyl-3-isobutylxanthine co-treated with the compound co-treated with bisphenol A] results in increased expression of ZNF689 mRNA (PMID 28628672)
- [INS protein co-treated with Dexamethasone co-treated with 1-Methyl-3-isobutylxanthine co-treated with the compound co-treated with bisphenol A] results in increased expression of ZNF70 mRNA (PMID 28628672)
- [INS protein co-treated with Dexamethasone co-treated with 1-Methyl-3-isobutylxanthine co-treated with the compound co-treated with bisphenol A] results in increased expression of ZNF713 mRNA (PMID 28628672)
- [INS protein co-treated with Dexamethasone co-treated with 1-Methyl-3-isobutylxanthine co-treated with the compound co-treated with bisphenol A] results in increased expression of ZNF721 mRNA (PMID 28628672)
- [INS protein co-treated with Dexamethasone co-treated with 1-Methyl-3-isobutylxanthine co-treated with the compound co-treated with bisphenol A] results in increased expression of ZNF821 mRNA (PMID 28628672)
- [INS protein co-treated with Dexamethasone co-treated with 1-Methyl-3-isobutylxanthine co-treated with the compound co-treated with bisphenol A] results in increased expression of ZNF823 mRNA (PMID 28628672)
- [INS protein co-treated with Dexamethasone co-treated with 1-Methyl-3-isobutylxanthine co-treated with the compound co-treated with bisphenol A] results in increased expression of ZNRF3 mRNA (PMID 28628672)
- [INS protein co-treated with Dexamethasone co-treated with 1-Methyl-3-isobutylxanthine co-treated with the compound co-treated with bisphenol A] results in increased expression of ZRSR2P1 mRNA (PMID 28628672)
- [INS protein co-treated with Dexamethasone co-treated with 1-Methyl-3-isobutylxanthine co-treated with the compound co-treated with bisphenol A] results in increased expression of ZSCAN21 mRNA (PMID 28628672)
- [INS protein co-treated with Dexamethasone co-treated with 1-Methyl-3-isobutylxanthine co-treated with the compound co-treated with bisphenol A] results in increased expression of ZSCAN9 mRNA (PMID 28628672)
- [INS protein co-treated with Dexamethasone co-treated with 1-Methyl-3-isobutylxanthine co-treated with the compound co-treated with bisphenol A] results in increased expression of ZSWIM3 mRNA (PMID 28628672)
- [INS protein co-treated with Dexamethasone co-treated with 1-Methyl-3-isobutylxanthine co-treated with the compound co-treated with bisphenol F] affects the expression of NDFIP1 mRNA (PMID 28628672)
- [INS protein co-treated with Dexamethasone co-treated with 1-Methyl-3-isobutylxanthine co-treated with the compound co-treated with bisphenol F] affects the expression of NMB mRNA (PMID 28628672)
- [INS protein co-treated with Dexamethasone co-treated with 1-Methyl-3-isobutylxanthine co-treated with the compound co-treated with bisphenol F] affects the expression of PDGFD mRNA (PMID 28628672)
- [INS protein co-treated with Dexamethasone co-treated with 1-Methyl-3-isobutylxanthine co-treated with the compound co-treated with bisphenol F] affects the expression of SEM1 mRNA (PMID 28628672)
- [INS protein co-treated with Dexamethasone co-treated with 1-Methyl-3-isobutylxanthine co-treated with the compound co-treated with bisphenol F] affects the expression of UBA1 mRNA (PMID 28628672)
- [INS protein co-treated with Dexamethasone co-treated with 1-Methyl-3-isobutylxanthine co-treated with the compound co-treated with bisphenol F] results in decreased expression of INVS mRNA (PMID 28628672)
- [INS protein co-treated with Dexamethasone co-treated with 1-Methyl-3-isobutylxanthine co-treated with the compound co-treated with bisphenol F] results in decreased expression of ISG15 mRNA (PMID 28628672)
- [INS protein co-treated with Dexamethasone co-treated with 1-Methyl-3-isobutylxanthine co-treated with the compound co-treated with bisphenol F] results in decreased expression of IST1 mRNA (PMID 28628672)
- [INS protein co-treated with Dexamethasone co-treated with 1-Methyl-3-isobutylxanthine co-treated with the compound co-treated with bisphenol F] results in decreased expression of ITGB5 mRNA (PMID 28628672)
- [INS protein co-treated with Dexamethasone co-treated with 1-Methyl-3-isobutylxanthine co-treated with the compound co-treated with bisphenol F] results in decreased expression of ITPR3 mRNA (PMID 28628672)
- [INS protein co-treated with Dexamethasone co-treated with 1-Methyl-3-isobutylxanthine co-treated with the compound co-treated with bisphenol F] results in decreased expression of ITPRIP mRNA (PMID 28628672)
- [INS protein co-treated with Dexamethasone co-treated with 1-Methyl-3-isobutylxanthine co-treated with the compound co-treated with bisphenol F] results in decreased expression of IWS1 mRNA (PMID 28628672)
- [INS protein co-treated with Dexamethasone co-treated with 1-Methyl-3-isobutylxanthine co-treated with the compound co-treated with bisphenol F] results in decreased expression of JAM3 mRNA (PMID 28628672)
- [INS protein co-treated with Dexamethasone co-treated with 1-Methyl-3-isobutylxanthine co-treated with the compound co-treated with bisphenol F] results in decreased expression of JUP mRNA (PMID 28628672)
- [INS protein co-treated with Dexamethasone co-treated with 1-Methyl-3-isobutylxanthine co-treated with the compound co-treated with bisphenol F] results in decreased expression of KANSL2 mRNA (PMID 28628672)
- [INS protein co-treated with Dexamethasone co-treated with 1-Methyl-3-isobutylxanthine co-treated with the compound co-treated with bisphenol F] results in decreased expression of KANSL3 mRNA (PMID 28628672)
- [INS protein co-treated with Dexamethasone co-treated with 1-Methyl-3-isobutylxanthine co-treated with the compound co-treated with bisphenol F] results in decreased expression of KAT2A mRNA (PMID 28628672)
- [INS protein co-treated with Dexamethasone co-treated with 1-Methyl-3-isobutylxanthine co-treated with the compound co-treated with bisphenol F] results in decreased expression of KBTBD11 mRNA (PMID 28628672)
- [INS protein co-treated with Dexamethasone co-treated with 1-Methyl-3-isobutylxanthine co-treated with the compound co-treated with bisphenol F] results in decreased expression of KIAA0232 mRNA (PMID 28628672)
- [INS protein co-treated with Dexamethasone co-treated with 1-Methyl-3-isobutylxanthine co-treated with the compound co-treated with bisphenol F] results in decreased expression of KIAA1549L mRNA (PMID 28628672)
- [INS protein co-treated with Dexamethasone co-treated with 1-Methyl-3-isobutylxanthine co-treated with the compound co-treated with bisphenol F] results in decreased expression of KLHL22 mRNA (PMID 28628672)
- [INS protein co-treated with Dexamethasone co-treated with 1-Methyl-3-isobutylxanthine co-treated with the compound co-treated with bisphenol F] results in decreased expression of KRT31 mRNA (PMID 28628672)
- [INS protein co-treated with Dexamethasone co-treated with 1-Methyl-3-isobutylxanthine co-treated with the compound co-treated with bisphenol F] results in decreased expression of KRT34 mRNA (PMID 28628672)
- [INS protein co-treated with Dexamethasone co-treated with 1-Methyl-3-isobutylxanthine co-treated with the compound co-treated with bisphenol F] results in decreased expression of L3MBTL1 mRNA (PMID 28628672)
- [INS protein co-treated with Dexamethasone co-treated with 1-Methyl-3-isobutylxanthine co-treated with the compound co-treated with bisphenol F] results in decreased expression of L3MBTL2 mRNA (PMID 28628672)
- [INS protein co-treated with Dexamethasone co-treated with 1-Methyl-3-isobutylxanthine co-treated with the compound co-treated with bisphenol F] results in decreased expression of LAMA1 mRNA (PMID 28628672)
- [INS protein co-treated with Dexamethasone co-treated with 1-Methyl-3-isobutylxanthine co-treated with the compound co-treated with bisphenol F] results in decreased expression of LAMA5 mRNA (PMID 28628672)
- [INS protein co-treated with Dexamethasone co-treated with 1-Methyl-3-isobutylxanthine co-treated with the compound co-treated with bisphenol F] results in decreased expression of LARP1 mRNA (PMID 28628672)
- [INS protein co-treated with Dexamethasone co-treated with 1-Methyl-3-isobutylxanthine co-treated with the compound co-treated with bisphenol F] results in decreased expression of LASP1 mRNA (PMID 28628672)
- [INS protein co-treated with Dexamethasone co-treated with 1-Methyl-3-isobutylxanthine co-treated with the compound co-treated with bisphenol F] results in decreased expression of LAT mRNA (PMID 28628672)
- [INS protein co-treated with Dexamethasone co-treated with 1-Methyl-3-isobutylxanthine co-treated with the compound co-treated with bisphenol F] results in decreased expression of LDLRAP1 mRNA (PMID 28628672)
- [INS protein co-treated with Dexamethasone co-treated with 1-Methyl-3-isobutylxanthine co-treated with the compound co-treated with bisphenol F] results in decreased expression of LGMN mRNA (PMID 28628672)
- [INS protein co-treated with Dexamethasone co-treated with 1-Methyl-3-isobutylxanthine co-treated with the compound co-treated with bisphenol F] results in decreased expression of LIAS mRNA (PMID 28628672)
- [INS protein co-treated with Dexamethasone co-treated with 1-Methyl-3-isobutylxanthine co-treated with the compound co-treated with bisphenol F] results in decreased expression of LIG3 mRNA (PMID 28628672)
- [INS protein co-treated with Dexamethasone co-treated with 1-Methyl-3-isobutylxanthine co-treated with the compound co-treated with bisphenol F] results in decreased expression of LINC00312 mRNA (PMID 28628672)
- [INS protein co-treated with Dexamethasone co-treated with 1-Methyl-3-isobutylxanthine co-treated with the compound co-treated with bisphenol F] results in decreased expression of LINC01000 mRNA (PMID 28628672)
- [INS protein co-treated with Dexamethasone co-treated with 1-Methyl-3-isobutylxanthine co-treated with the compound co-treated with bisphenol F] results in decreased expression of LMAN2 mRNA (PMID 28628672)
- [INS protein co-treated with Dexamethasone co-treated with 1-Methyl-3-isobutylxanthine co-treated with the compound co-treated with bisphenol F] results in decreased expression of LMBR1L mRNA (PMID 28628672)
- [INS protein co-treated with Dexamethasone co-treated with 1-Methyl-3-isobutylxanthine co-treated with the compound co-treated with bisphenol F] results in decreased expression of LOXL4 mRNA (PMID 28628672)
- [INS protein co-treated with Dexamethasone co-treated with 1-Methyl-3-isobutylxanthine co-treated with the compound co-treated with bisphenol F] results in decreased expression of LPXN mRNA (PMID 28628672)
- [INS protein co-treated with Dexamethasone co-treated with 1-Methyl-3-isobutylxanthine co-treated with the compound co-treated with bisphenol F] results in decreased expression of LRIG1 mRNA (PMID 28628672)
- [INS protein co-treated with Dexamethasone co-treated with 1-Methyl-3-isobutylxanthine co-treated with the compound co-treated with bisphenol F] results in decreased expression of LRP1 mRNA (PMID 28628672)
- [INS protein co-treated with Dexamethasone co-treated with 1-Methyl-3-isobutylxanthine co-treated with the compound co-treated with bisphenol F] results in decreased expression of LRPAP1 mRNA (PMID 28628672)
- [INS protein co-treated with Dexamethasone co-treated with 1-Methyl-3-isobutylxanthine co-treated with the compound co-treated with bisphenol F] results in decreased expression of LRPPRC mRNA (PMID 28628672)
- [INS protein co-treated with Dexamethasone co-treated with 1-Methyl-3-isobutylxanthine co-treated with the compound co-treated with bisphenol F] results in decreased expression of LRRC37A2 mRNA (PMID 28628672)
- [INS protein co-treated with Dexamethasone co-treated with 1-Methyl-3-isobutylxanthine co-treated with the compound co-treated with bisphenol F] results in decreased expression of LRRC59 mRNA (PMID 28628672)
- [INS protein co-treated with Dexamethasone co-treated with 1-Methyl-3-isobutylxanthine co-treated with the compound co-treated with bisphenol F] results in decreased expression of LTBP1 mRNA (PMID 28628672)
- [INS protein co-treated with Dexamethasone co-treated with 1-Methyl-3-isobutylxanthine co-treated with the compound co-treated with bisphenol F] results in decreased expression of LUC7L mRNA (PMID 28628672)
- [INS protein co-treated with Dexamethasone co-treated with 1-Methyl-3-isobutylxanthine co-treated with the compound co-treated with bisphenol F] results in decreased expression of LY6K mRNA (PMID 28628672)
- [INS protein co-treated with Dexamethasone co-treated with 1-Methyl-3-isobutylxanthine co-treated with the compound co-treated with bisphenol F] results in decreased expression of MADD mRNA (PMID 28628672)
- [INS protein co-treated with Dexamethasone co-treated with 1-Methyl-3-isobutylxanthine co-treated with the compound co-treated with bisphenol F] results in decreased expression of MAGED2 mRNA (PMID 28628672)
- [INS protein co-treated with Dexamethasone co-treated with 1-Methyl-3-isobutylxanthine co-treated with the compound co-treated with bisphenol F] results in decreased expression of MAN1B1 mRNA (PMID 28628672)
- [INS protein co-treated with Dexamethasone co-treated with 1-Methyl-3-isobutylxanthine co-treated with the compound co-treated with bisphenol F] results in decreased expression of MAP3K12 mRNA (PMID 28628672)
- [INS protein co-treated with Dexamethasone co-treated with 1-Methyl-3-isobutylxanthine co-treated with the compound co-treated with bisphenol F] results in decreased expression of MAP3K14 mRNA (PMID 28628672)
- [INS protein co-treated with Dexamethasone co-treated with 1-Methyl-3-isobutylxanthine co-treated with the compound co-treated with bisphenol F] results in decreased expression of MAP3K6 mRNA (PMID 28628672)
- [INS protein co-treated with Dexamethasone co-treated with 1-Methyl-3-isobutylxanthine co-treated with the compound co-treated with bisphenol F] results in decreased expression of MAP4 mRNA (PMID 28628672)
- [INS protein co-treated with Dexamethasone co-treated with 1-Methyl-3-isobutylxanthine co-treated with the compound co-treated with bisphenol F] results in decreased expression of MARCHF5 mRNA (PMID 28628672)
- [INS protein co-treated with Dexamethasone co-treated with 1-Methyl-3-isobutylxanthine co-treated with the compound co-treated with bisphenol F] results in decreased expression of MCFD2 mRNA (PMID 28628672)
- [INS protein co-treated with Dexamethasone co-treated with 1-Methyl-3-isobutylxanthine co-treated with the compound co-treated with bisphenol F] results in decreased expression of MCM2 mRNA (PMID 28628672)
- [INS protein co-treated with Dexamethasone co-treated with 1-Methyl-3-isobutylxanthine co-treated with the compound co-treated with bisphenol F] results in decreased expression of MCOLN1 mRNA (PMID 28628672)
- [INS protein co-treated with Dexamethasone co-treated with 1-Methyl-3-isobutylxanthine co-treated with the compound co-treated with bisphenol F] results in decreased expression of MDN1 mRNA (PMID 28628672)
- [INS protein co-treated with Dexamethasone co-treated with 1-Methyl-3-isobutylxanthine co-treated with the compound co-treated with bisphenol F] results in decreased expression of MEAF6 mRNA (PMID 28628672)
- [INS protein co-treated with Dexamethasone co-treated with 1-Methyl-3-isobutylxanthine co-treated with the compound co-treated with bisphenol F] results in decreased expression of MED12 mRNA (PMID 28628672)
- [INS protein co-treated with Dexamethasone co-treated with 1-Methyl-3-isobutylxanthine co-treated with the compound co-treated with bisphenol F] results in decreased expression of METRNL mRNA (PMID 28628672)
- [INS protein co-treated with Dexamethasone co-treated with 1-Methyl-3-isobutylxanthine co-treated with the compound co-treated with bisphenol F] results in decreased expression of METTL23 mRNA (PMID 28628672)
- [INS protein co-treated with Dexamethasone co-treated with 1-Methyl-3-isobutylxanthine co-treated with the compound co-treated with bisphenol F] results in decreased expression of MGRN1 mRNA (PMID 28628672)
- [INS protein co-treated with Dexamethasone co-treated with 1-Methyl-3-isobutylxanthine co-treated with the compound co-treated with bisphenol F] results in decreased expression of MICAL1 mRNA (PMID 28628672)
- [INS protein co-treated with Dexamethasone co-treated with 1-Methyl-3-isobutylxanthine co-treated with the compound co-treated with bisphenol F] results in decreased expression of MICALL2 mRNA (PMID 28628672)
- [INS protein co-treated with Dexamethasone co-treated with 1-Methyl-3-isobutylxanthine co-treated with the compound co-treated with bisphenol F] results in decreased expression of MIPEP mRNA (PMID 28628672)
- [INS protein co-treated with Dexamethasone co-treated with 1-Methyl-3-isobutylxanthine co-treated with the compound co-treated with bisphenol F] results in decreased expression of MLKL mRNA (PMID 28628672)
- [INS protein co-treated with Dexamethasone co-treated with 1-Methyl-3-isobutylxanthine co-treated with the compound co-treated with bisphenol F] results in decreased expression of MLXIP mRNA (PMID 28628672)
- [INS protein co-treated with Dexamethasone co-treated with 1-Methyl-3-isobutylxanthine co-treated with the compound co-treated with bisphenol F] results in decreased expression of MMP19 mRNA (PMID 28628672)
- [INS protein co-treated with Dexamethasone co-treated with 1-Methyl-3-isobutylxanthine co-treated with the compound co-treated with bisphenol F] results in decreased expression of MORC2-AS1 mRNA (PMID 28628672)
- [INS protein co-treated with Dexamethasone co-treated with 1-Methyl-3-isobutylxanthine co-treated with the compound co-treated with bisphenol F] results in decreased expression of MORC2 mRNA (PMID 28628672)
- [INS protein co-treated with Dexamethasone co-treated with 1-Methyl-3-isobutylxanthine co-treated with the compound co-treated with bisphenol F] results in decreased expression of MOSMO mRNA (PMID 28628672)
- [INS protein co-treated with Dexamethasone co-treated with 1-Methyl-3-isobutylxanthine co-treated with the compound co-treated with bisphenol F] results in decreased expression of MPDZ mRNA (PMID 28628672)
- [INS protein co-treated with Dexamethasone co-treated with 1-Methyl-3-isobutylxanthine co-treated with the compound co-treated with bisphenol F] results in decreased expression of MRFAP1 mRNA (PMID 28628672)
- [INS protein co-treated with Dexamethasone co-treated with 1-Methyl-3-isobutylxanthine co-treated with the compound co-treated with bisphenol F] results in decreased expression of MRPL52 mRNA (PMID 28628672)

Compound: Indomethacin (MeSH D007213)
